References for The Putative Holin-like Toxin (Hol-Tox) Family (TC 1.E.42)

Rajesh, T., T. Anthony, S. Saranya, P.L. Pushpam, and P. Gunasekaran. (2011). Functional characterization of a new holin-like antibacterial protein coding gene tmp1 from goat skin surface metagenome. Appl. Microbiol. Biotechnol. 89: 1061-1073.